MNXR152924: O-acetyl-L-homoserine:hydrogen sulfide S-(3-amino-3-carboxypropyl)transferase

Reaction: L-homocysteine + acetate = hydrogen sulfide + O-acetyl-L-homoserine
Mass and charge balanced.
EC numbers: 2.5.1.49 (O-acetylhomoserine aminocarboxypropyltransferase); 4.2.99.10 (Transferred entry: 2.5.1.49)

The same reaction in each source database:
- KEGG R01287 (O-acetyl-L-homoserine:hydrogen sulfide S-(3-amino-3-carboxypropyl)transferase; O-acetyl-L-homoserine acetate-lyase (adding hydrogen sulfide)): O-Acetyl-L-homoserine + Hydrogen sulfide <=> L-Homocysteine + Acetate
- MetaCyc ACETYLHOMOSER-CYS-RXN: O-acetyl-L-homoserine + hydrogen sulfide <=> H+ + L-homocysteine + acetate
- Rhea 27822: O-acetyl-L-homoserine + hydrogen sulfide = L-homocysteine + acetate
- ModelSEED rxn00952 (O-acetyl-L-homoserine:hydrogen sulfide S-(3-amino-3-carboxypropyl)transferase; O-acetyl-L-homoserine acetate-lyase (adding hydrogen sulfide); O-acetylhomoserine (thiol)-lyase; O-acetylhomoserine-thiol-lyase; R01287; o-acetylhomoserine sulfhydrolase): H2S + O-Acetyl-L-homoserine = Acetate + Homocysteine
- ModelSEED rxn33980 (O-Acetylhomoserine Sulfhydrlase; JM_Cre_355): H2S + O-Acetyl-L-homoserine = Acetate + Homocysteine
- ModelSEED rxn35281 (O-acetyl-L-homoserine:hydrogen sulfide S-(3-amino-3-carboxypropyl)transferase; O-acetyl-L-homoserine acetate-lyase (adding hydrogen sulfide); O-acetylhomoserine (thiol)-lyase; O-acetylhomoserine-thiol-lyase; R_AHHST; o-acetylhomoserine sulfhydrolase): H2S + O-Acetyl-L-homoserine = Acetate + Homocysteine
- VMH AHSERL2: O-Acetyl-L-homoserine + Hydrogen sulfide => h + Acetate + L-homocysteine
